Metabolic pathway of the engineered G
From Glucose to Green Chemistry: Breakthrough in Microbial Production of Tartaric Semialdehyde. Shuangxi Li, et al. Microb Biotechnol. 2025 Apr;18(4). PMC12016104, F1

Schematic representation of the metabolic pathway of the engineered G. oxydans strain for tartaric semialdehyde biosynthesis. Module 1, the “Push” module is that promote the 5‐KGA supply; Module 2, the “Pull” module is that boost the tartaric semialdehyde biosynthesis; green box, glycolytic pathway; blue box, acetate overflow metabolism; brown box, pentose phosphate pathway; red double slash arrow, cut off the pathway

Possible Homo sapiens genes, matched automatically to the figure's text: RPE, EDA, PDC
